EC 2.4.1.334: 1,3-alpha-oligoglucan phosphorylase (BRENDA)
Reaction: [(1->3)-alpha-D-glucosyl]n + phosphate = [(1->3)-alpha-D-glucosyl]n-1 + beta-D-glucose 1-phosphate
Class: Transferases > Glycosyltransferases > Hexosyltransferases
Synonyms: Cphy_3314

Nihira, T.; Nishimoto, M.; Nakai, H.; Ohtsubo, K.; Kitaoka, M. Characterization of two phosphorylases for alpha-1,3-oligoglucans from Clostridium phytofermentans (2014), J. Appl. Glycosci., 61, 59-66.
Organisms: Lachnoclostridium phytofermentans, Lachnoclostridium phytofermentans DSM 18823
Protein: Cphy_3314 (A9KSL6) [Lachnoclostridium phytofermentans, Lachnoclostridium phytofermentans DSM 18823]
Natural substrates and products: 3-O-alpha-D-glucopyranosyl-3-O-alpha-D-glucopyranosyl-3-O-alpha-D-glucopyranosyl-D-glucopyranose + phosphate <=> 3-O-alpha-D-glucopyranosyl-3-O-alpha-D-glucopyranosyl-D-glucopyranose + beta-D-glucopyranose 1-phosphate [Lachnoclostridium phytofermentans, Lachnoclostridium phytofermentans DSM 18823]; 3-O-alpha-D-glucopyranosyl-3-O-alpha-D-glucopyranosyl-D-glucopyranose + phosphate <=> 3-O-alpha-D-glucopyranosyl-D-glucopyranose + beta-D-glucopyranose 1-phosphate [Lachnoclostridium phytofermentans, Lachnoclostridium phytofermentans DSM 18823]
Substrates and products: 3-O-alpha-D-glucopyranosyl-3-O-alpha-D-glucopyranosyl-D-glucopyranose + beta-D-glucopyranosyl 1-phosphate <=> 3-O-alpha-D-glucopyranosyl-3-O-alpha-D-glucopyranosyl-3-O-alpha-D-glucopyranosyl-D-glucopyranose + phosphate [Lachnoclostridium phytofermentans, Lachnoclostridium phytofermentans DSM 18823]; 3-O-alpha-D-glucopyranosyl-D-glucopyranose + beta-D-glucopyranose 1-phosphate => 3-O-alpha-D-glucopyranosyl-3-O-alpha-D-glucopyranosyl-D-glucopyranose + phosphate (3-O-alpha-D-glucopyranosyl-D-glucopyranose i.e. nigerose) [Lachnoclostridium phytofermentans, Lachnoclostridium phytofermentans DSM 18823]; kojibiose + beta-D-glucopyranose 1-phosphate -> ? + phosphate [Lachnoclostridium phytofermentans]; maltose + beta-D-glucopyranose 1-phosphate -> ? + phosphate [Lachnoclostridium phytofermentans]; the enzyme does not significantly phosphorylyze trehalose, kojibiose, nigerose, and maltose [Lachnoclostridium phytofermentans, Lachnoclostridium phytofermentans DSM 18823]
KM: 1-2 mM for 3-O-alpha-D-glucopyranosyl-3-O-alpha-D-glucopyranosyl-D-glucopyranose (pH 7.0, 30°C, reverse phosphorolysis reaction, donor beta-D-glucopyranose 1-phosphate) [Lachnoclostridium phytofermentans]; 2.6 mM for phosphate (pH 7.0, 30°C, phosphorolysis reaction of 3-O-alpha-D-glucopyranosyl-3-O-alpha-D-glucopyranosyl-3-O-alpha-D-glucopyranosyl-D-glucopyranose, release of beta-D-glucopyranose 1-phosphate) [Lachnoclostridium phytofermentans]; 2.9 mM for 3-O-alpha-D-glucopyranosyl-3-O-alpha-D-glucopyranosyl-3-O-alpha-D-glucopyranosyl-D-glucopyranose (pH 7.0, 30°C, phosphorolysis reaction, release of beta-D-glucopyranose 1-phosphate) [Lachnoclostridium phytofermentans]; 3.1 mM for 3-O-alpha-D-glucopyranosyl-D-glucopyranose (pH 7.0, 30°C, reverse phosphorolysis reaction, donor beta-D-glucopyranose 1-phosphate) [Lachnoclostridium phytofermentans]; 3.2 mM for 3-O-alpha-D-glucopyranosyl-3-O-alpha-D-glucopyranosyl-D-glucopyranose (pH 7.0, 30°C, phosphorolysis reaction, release of beta-D-glucopyranose 1-phosphate) [Lachnoclostridium phytofermentans]; 3.8 mM for maltose (pH 7.0, 30°C, reverse phosphorolysis reaction, donor beta-D-glucopyranose 1-phosphate) [Lachnoclostridium phytofermentans]; 8.3 mM for beta-D-glucopyranose 1-phosphate (pH 7.0, 30°C, reverse phosphorolysis reaction, acceptor 3-O-alpha-D-glucopyranosyl-D-glucopyranose, i.e. nigerose) [Lachnoclostridium phytofermentans]; 11 mM for phosphate (pH 7.0, 30°C, phosphorolysis reaction of 3-O-alpha-D-glucopyranosyl-3-O-alpha-D-glucopyranosyl-D-glucopyranose, release of beta-D-glucopyranose 1-phosphate) [Lachnoclostridium phytofermentans]; 50 mM for kojibiose (pH 7.0, 30°C, reverse phosphorolysis reaction, donor beta-D-glucopyranose 1-phosphate) [Lachnoclostridium phytofermentans]
kcat: 2.7 s-1 for maltose (pH 7.0, 30°C, reverse phosphorolysis reaction, donor beta-D-glucopyranose 1-phosphate) [Lachnoclostridium phytofermentans]; 3.5 s-1 for kojibiose (pH 7.0, 30°C, reverse phosphorolysis reaction, donor beta-D-glucopyranose 1-phosphate) [Lachnoclostridium phytofermentans]; 5.1 s-1 for beta-D-glucopyranose 1-phosphate (pH 7.0, 30°C, reverse phosphorolysis reaction, acceptor 3-O-alpha-D-glucopyranosyl-D-glucopyranose, i.e. nigerose) [Lachnoclostridium phytofermentans]; 8.5 s-1 for 3-O-alpha-D-glucopyranosyl-3-O-alpha-D-glucopyranosyl-3-O-alpha-D-glucopyranosyl-D-glucopyranose (pH 7.0, 30°C, phosphorolysis reaction, release of beta-D-glucopyranose 1-phosphate) [Lachnoclostridium phytofermentans]; 8.7 s-1 for 3-O-alpha-D-glucopyranosyl-D-glucopyranose (pH 7.0, 30°C, reverse phosphorolysis reaction, donor beta-D-glucopyranose 1-phosphate) [Lachnoclostridium phytofermentans]; 11 s-1 for 3-O-alpha-D-glucopyranosyl-3-O-alpha-D-glucopyranosyl-D-glucopyranose (pH 7.0, 30°C, phosphorolysis reaction, release of beta-D-glucopyranose 1-phosphate) [Lachnoclostridium phytofermentans]; 17 s-1 for 3-O-alpha-D-glucopyranosyl-3-O-alpha-D-glucopyranosyl-D-glucopyranose (pH 7.0, 30°C, reverse phosphorolysis reaction, donor beta-D-glucopyranose 1-phosphate) [Lachnoclostridium phytofermentans]
kcat/KM: 0.069 mM-1 s-1 for kojibiose (pH 7.0, 30°C, reverse phosphorolysis reaction, donor beta-D-glucopyranose 1-phosphate) [Lachnoclostridium phytofermentans]; 0.5 mM-1 s-1 for maltose (pH 7.0, 30°C, reverse phosphorolysis reaction, donor beta-D-glucopyranose 1-phosphate) [Lachnoclostridium phytofermentans]; 1.4 mM-1 s-1 for 3-O-alpha-D-glucopyranosyl-3-O-alpha-D-glucopyranosyl-D-glucopyranose (pH 7.0, 30°C, reverse phosphorolysis reaction, donor beta-D-glucopyranose 1-phosphate) [Lachnoclostridium phytofermentans]; 1.6 mM-1 s-1 for beta-D-glucopyranose 1-phosphate (pH 7.0, 30°C, reverse phosphorolysis reaction, acceptor 3-O-alpha-D-glucopyranosyl-D-glucopyranose, i.e. nigerose) [Lachnoclostridium phytofermentans]; 2.8 mM-1 s-1 for 3-O-alpha-D-glucopyranosyl-D-glucopyranose (pH 7.0, 30°C, reverse phosphorolysis reaction, donor beta-D-glucopyranose 1-phosphate) [Lachnoclostridium phytofermentans]
Localisation: cytosol [Lachnoclostridium phytofermentans]
pH optimum: 6.5 (synthetic acitvity) [Lachnoclostridium phytofermentans]; 8 (phosphorolytic activity) [Lachnoclostridium phytofermentans]
pH stability: 5.5-9.5 [Lachnoclostridium phytofermentans]
Cloning: expressed in Escherichia coli BL21 [Lachnoclostridium phytofermentans]
Names used: Cphy_3314 (locus name) [Lachnoclostridium phytofermentans]